MNXR101817: Beta-N-acetylhexosaminidase, lysosomal

Reaction: N-acetyl-D-glucosamine (MNXM1105935) + Keratan sulfate I, degradation product 32 (MNXM8799) = Keratan sulfate I, degradation product 31 (MNXM11990) + H2O (WATER)
Not balanced or not checked.
Compounds:
- N-acetyl-D-glucosamine (MNXM1105935; chebi:506227), C8H15NO6, charge 0, SMILES CC(=O)N[C@H]1C(O)O[C@H](CO)[C@@H](O)[C@@H]1O
- Keratan sulfate I, degradation product 32 (MNXM8799; biggM:ksi_deg32)
- Keratan sulfate I, degradation product 31 (MNXM11990; biggM:ksi_deg31)
- H2O (WATER; mnx:WATER), H2O, charge 0, SMILES [H]O[H]

The same reaction in each source database:
- BiGG NACHEX18ly (Beta-N-acetylhexosaminidase, lysosomal): N-Acetyl-D-glucosamine + Keratan sulfate I, degradation product 32 = H2O H2O + Keratan sulfate I, degradation product 31
